# Serine/threonine phosphatase
Organism: Homo sapiens
Source: Adhesome, mainclass

Members (4):
1. ILKAP, PPM1F, PPM1M, PPP2CA